Caption: Biosynthetic pathway of bilin pigments by FDBRs. In higher plants, algae, and cyanobacteria, BV is reduced by FDBRs to produce phytobilins. PcyA reduces BV, with 181, 182-DHBV occurring as an intermediate.
Paper: Crystal structure of phycocyanobilin:ferredoxin oxidoreductase in complex with biliverdin IXα, a key enzyme in the biosynthesis of phycocyanobilin. Yoshinori Hagiwara, et al. Proc Natl Acad Sci U S A. 2006 Jan 3;103(1):27-32. PMC1324987, Fig. 1
Pathway figure: Biosynthetic pathway of bilin pigments by FDBRs
